Uqcr10 (MGI:MGI:1913402)
GO-CAM causal activity model. Organism: Mus musculus.

Other statements:
- Uqcr10 (located in mitochondrial inner membrane) [PMID 12865426]
- Uqcr10 (located in mitochondrion (part of brain)) [PMID 14651853]
- Uqcr10 (located in mitochondrion (part of heart)) [PMID 14651853]
- Uqcr10 (located in mitochondrion (part of liver)) [PMID 14651853]
- Uqcr10 (located in mitochondrion (part of metanephros)) [PMID 14651853]
- Uqcr10 (located in mitochondrion) [PMID 16120479]